Organism: Bos taurus
Type: enzyme
General function: Involved in calcium ion binding
Specific function: May be involved in the calcium-dependent regulation of rhodopsin phosphorylation.

## Associated metabolites
Calcium

Protein: Hippocalcin-like protein 4 (gene HPCAL4, UniProt P29104, BMDBP02699)